EC 1.13.12.16, nitronate monooxygenase (SABIO-RK enzyme)
Other names: nitronate:oxygen 2-oxidoreductase (nitrite-forming); NMO; 2-nitropropane dioxygenase (incorrect)
Class: Oxidoreductases > Acting on single donors with incorporation of molecular oxygen > With incorporation of one atom of oxygen

Reactions measured:
- O2 + 2 1-Nitrobutane <-> 2 Butanal + 2 Nitrite
- O2 + 2 Hexyl-1-nitronate <-> 2 Nitrite + 2 Hexanal
- O2 + 2 1-Nitropentane <-> 2 Nitrite + 2 Pentanal
- O2 + 2 Propyl-2-nitronate <-> 2 Acetone + 2 Nitrite
- O2 + 2 Pentyl-1-nitronate <-> 2 Nitrite + 2 Pentanal
- O2 + 2 Butyl-1-nitronate <-> 2 Butanal + 2 Nitrite
- O2 + 2 1-Nitrohexane <-> 2 Nitrite + 2 Hexanal
- O2 + 2 Propyl-1-nitronate <-> 2 Propanal + 2 Nitrite
- O2 + 2 Ethyl nitronate <-> 2 Acetaldehyde + 2 Nitrite
- 0.5 O2 + 2-Nitropropane <-> Acetone + Nitrite
- 0.5 O2 + 1-Nitropropane <-> Propanal + Nitrite
- 0.5 O2 + Nitroethane <-> Acetaldehyde + Nitrite